Reaction: acetoacetyl-CoA + L-glutamate = 2-oxoglutarate + (3S)-3-aminobutanoyl-CoA
Mass and charge balanced.
Compounds:
- acetoacetyl-CoA (MNXM1103802; chebi:57286), C25H36N7O18P3S, charge -4, SMILES CC(=O)CC(=O)SCCNC(=O)CCNC(=O)[C@H](O)C(C)(C)COP(=O)([O-])OP(=O)([O-])OC[C@H]1O[C@@H](N2C=NC3=C2N=CN=C3N)[C@H](O)[C@@H]1OP(=O)([O-])[O-]
- L-glutamate (MNXM741173; chebi:29985), C5H8NO4, charge -1, SMILES [NH3+][C@@H](CCC(=O)[O-])C(=O)[O-]
- 2-oxoglutarate (MNXM1368744; chebi:16810), C5H4O5, charge -2, SMILES O=C([O-])CCC(=O)C(=O)[O-]
- (3S)-3-aminobutanoyl-CoA (MNXM734854; chebi:57366), C25H40N8O17P3S, charge -3, SMILES C[C@H]([NH3+])CC(=O)SCCNC(=O)CCNC(=O)[C@H](O)C(C)(C)COP(=O)([O-])OP(=O)([O-])OC[C@H]1O[C@@H](N2C=NC3=C2N=CN=C3N)[C@H](O)[C@@H]1OP(=O)([O-])[O-]

The same reaction in each source database:
- KEGG: 3-Aminobutanoyl-CoA + 2-Oxoglutarate <=> Acetoacetyl-CoA + L-Glutamate
- MetaCyc: 3-aminobutanoyl-CoA + 2-oxoglutarate <=> acetoacetyl-CoA + L-glutamate
- Rhea: (3S)-3-aminobutanoyl-CoA + 2-oxoglutarate = acetoacetyl-CoA + L-glutamate
- ModelSEED: 2-Oxoglutarate + 3-Aminobutanoyl-CoA = L-Glutamate + Acetoacetyl-CoA

Names: 3-aminobutanoyl-CoA:2-oxoglutarate aminotransferase; 3-aminobutanoyl-CoA transaminase
EC numbers: 2.6.1.111 (3-aminobutanoyl-CoA transaminase)
Source identifiers: KEGG R11607, MetaCyc RXN-18379, Rhea 50936, ModelSEED rxn43849
MetaNetX MNXR169587
